RGA, DELLA protein RGA (Arabidopsis thaliana)

Lipid-related gene in the LIPID MAPS Proteome Database (LMP010111). Gene ID 814686. UniProt Q9SLH3.

Synonyms: F2I9.19; F2I9_19; REPRESSOR OF GA; REPRESSOR OF GA1-3 1; RGA; RGA1
Summary: Member of the VHIID/DELLA regulatory family. Contains homopolymeric serine and threonine residues, a putative nuclear localization signal, leucine heptad repeats, and an LXXLL motif. Putative transcriptional regulator repressing the gibberellin response and integration of phytohormone signalling. DELLAs repress cell proliferation and expansion that drives plant growth. The protein undergoes degradation in response to GA via the 26S proteasome. RGA1 binds to PIF3 and inhibits its DNA binding activity and thus affects the expression of PIF3 regulated genes. RGA may be involved in reducing ROS accumulation in response to stress by up-regulating the transcription of superoxide dismutases. Represses GA-induced vegetative growth and floral initiation. Rapidly degraded in response to GA. Involved in fruit and flower development.
KEGG pathways: Plant hormone signal transduction
GO function: sequence-specific DNA binding transcription factor activity (IDA); transcription regulatory region DNA binding (IPI)
GO process: gibberellic acid mediated signaling pathway (TAS); hyperosmotic salinity response (IGI); jasmonic acid mediated signaling pathway (IGI); multicellular organismal development (IEA); negative regulation of gibberellic acid mediated signaling pathway (IGI); negative regulation of seed germination (IGI); regulation of protein catabolic process (IMP); regulation of reactive oxygen species metabolic process (IGI); regulation of seed dormancy process (IGI); regulation of seed germination (IGI); regulation of transcription, DNA-templated (TAS); response to abscisic acid (IGI); response to ethylene (IGI); response to far red light (IEP); response to salt stress (IGI); transcription, DNA-templated (IEA)
GO component: nucleus (IDA)
Domains: Transcription factor GRAS; Transcriptional factor DELLA, N-terminal